ModelSEED biochemistry: EC 1.97.1

65 reactions.

rxn03579 | rxn03579 | 2 GSH + Chloroquinol <=> Oxidized glutathione + Quinol | EC 1.97.1.-; not balanced as written (MI:Cl:-1/H:-1)
rxn03789 | R05498 | Cl- + Ethylene => H+ + Chloroethylene | EC 1.97.1.-; KEGG R05498; not balanced as written (CI:-2)
rxn03793 | R05502 | Cl- + Chloroethylene => H+ + trans-1,2-Dichloroethene | EC 1.97.1.-; KEGG R05502; MetaCyc RXN-10752; also called trans-1,2-dichloroethene reductive dehalogenase activity; trans-1,2-dichloroethylene reductive dehalogenase activity; not balanced as written (CI:-2)
rxn03794 | R05503 | Cl- + Chloroethylene => H+ + cis-1,2-Dichloroethene | EC 1.97.1.-; KEGG R05503; MetaCyc RXN-10750; also called cis-1,2-dichloroethene reductive dehalogenase activity; cis-1,2-dichloroethylene reductive dehalogenase activity; not balanced as written (CI:-2)
rxn03795 | R05504 | H+ + 5-Chloro-2-hydroxymuconic semialdehyde <=> Cl- + 2-Hydroxymuconic semialdehyde | EC 1.97.1.-; KEGG R05504; not balanced as written (CI:-2)
rxn04685 | R06876 | 2 H+ + Tetrabromobisphenol A <=> HBr + Tribromobisphenol A | EC 1.97.1.-; KEGG R06876; not balanced as written (CI:-2)
rxn04686 | R06877 | H+ + Tribromobisphenol A <=> HBr + Dibromobisphenol A | EC 1.97.1.-; KEGG R06877; not balanced as written (CI:-2)
rxn04687 | R06878 | H+ + Dibromobisphenol A <=> HBr + Monobromobisphenol A | EC 1.97.1.-; KEGG R06878; not balanced as written (CI:-2)
rxn04688 | R06879 | H+ + Monobromobisphenol A <=> HBr + Bisphenol A | EC 1.97.1.-; KEGG R06879; not balanced as written (CI:-2)
rxn06927 | R05505 | H+ + 2,4-D + 2 e- <=> Cl- + 4-CPA | EC 1.97.1.-; KEGG R05505; not balanced as written (MI:R:-2|CI:-2)
rxn07601 | R07794 | H+ + 2,4-DCA <=> Cl- + 4-Chloroaniline | EC 1.97.1.-; KEGG R07794; not balanced as written (CI:-2)
rxn16016 | R09154 | H+ + 1,1,1-Trichloroethane <=> Cl- + 1,1-Dichloroethane | EC 1.97.1.-; KEGG R09154; not balanced as written (CI:-2)
rxn16017 | R09155 | Cl- + Chloroethane => H+ + 1,1-Dichloroethane | EC 1.97.1.-; KEGG R09155; not balanced as written (CI:-2)
rxn19450 | DCEREDCHLOR-RXN.c | cis-1,2-Dichloroethene + Donor-H2 <=> H+ + Cl- + Chloroethylene + Acceptor | EC 1.97.1.-; MetaCyc DCEREDCHLOR-RXN; not balanced as written (CPDFORMERROR)
rxn19451 | DCEREDCHLOR-RXN.e | cis-1,2-Dichloroethene + Donor-H2 <=> H+ + Cl- + Chloroethylene + Acceptor | EC 1.97.1.-; MetaCyc DCEREDCHLOR-RXN; not balanced as written (CPDFORMERROR); obsolete duplicate of rxn19450
rxn20792 | RNTRACTIV-RXN.c | S-Adenosyl-L-methionine + Ribonuc-tri-P-reductases-inactive <=> L-Methionine + 5'-Deoxyadenosine + Ribonuc-tri-P-reductases-active | EC 1.97.1.-; MetaCyc RNTRACTIV-RXN; not balanced as written (CI:-1)
rxn20862 | RXN-10111.c | 2,5-DCP + Donor-H2 <=> Cl- + 3-Chlorophenol + Acceptor | EC 1.97.1.-; MetaCyc RXN-10111; not balanced as written (CPDFORMERROR)
rxn20864 | RXN-10113.c | 2-Chlorophenol + Donor-H2 <=> H+ + Cl- + Phenol + Acceptor | EC 1.97.1.-; MetaCyc RXN-10113; not balanced as written (CPDFORMERROR)
rxn20865 | RXN-10114.c | 2,6-Dichlorophenol + Donor-H2 <=> Cl- + 2-Chlorophenol + Acceptor | EC 1.97.1.-; MetaCyc RXN-10114; not balanced as written (CPDFORMERROR)
rxn20866 | RXN-10115.c | 2,3-DCP + Donor-H2 <=> H+ + Cl- + 3-Chlorophenol + Acceptor | EC 1.97.1.-; MetaCyc RXN-10115; not balanced as written (CPDFORMERROR)
rxn20867 | RXN-10116.c | 2,4-Dichlorophenol + Donor-H2 <=> H+ + Cl- + p-Chlorophenol + Acceptor | EC 1.97.1.-; MetaCyc RXN-10116; not balanced as written (CPDFORMERROR)
rxn21889 | perchlorate reductase | H+ + perchlorate + Donor-H2 <=> 2 H2O + Chlorite + Acceptor | EC 1.97.1.-; MetaCyc RXN-11498; not balanced as written (CPDFORMERROR)
rxn24827 | thiosulfate reductase (disproportionating) | H2S2O3 + Donor-H2 <=> H+ + Sulfite + H2S + Acceptor | EC 1.97.1.-; MetaCyc RXN-8339; not balanced as written (CPDFORMERROR)
rxn24828 | thiosulfate reductase (disproportionating) | H2S2O3 + Donor-H2 <=> H+ + Sulfite + H2S + Acceptor | EC 1.97.1.-; MetaCyc RXN-8339; not balanced as written (CPDFORMERROR); obsolete duplicate of rxn24827
rxn24854 | tetrathinate reductase (disproportionating) | Tetrathionate + Donor-H2 <=> 2 H2S2O3 + Acceptor | EC 1.97.1.-; MetaCyc RXN-8358; not balanced as written (CPDFORMERROR)
rxn24855 | tetrathinate reductase (disproportionating) | Tetrathionate + Donor-H2 <=> 2 H2S2O3 + Acceptor | EC 1.97.1.-; MetaCyc RXN-8358; not balanced as written (CPDFORMERROR); obsolete duplicate of rxn24854
rxn42566 | unnamed reaction | TeO2 + Donor-H2 <=> Acceptor + CPD-16009 | EC 1.97.1.-; MetaCyc RXN-15119; not balanced as written (CPDFORMERROR)
rxn06415 | Chlorite:acceptor oxidoreductase | Chlorate + AH2 <=> H2O + Chlorite + A | EC 1.97.1.1; KEGG R03575; not balanced as written (MI:H:2/N:1/R:1|CI:1)
rxn17369 | chlorite:acceptor oxidoreductase | Chlorate + Donor-H2 <=> H2O + H+ + Chlorite + Acceptor | EC 1.97.1.1; MetaCyc 1.97.1.1-RXN; also called chlorate reductase; chlorate reductase C; not balanced as written (CPDFORMERROR)
rxn17370 | chlorite:acceptor oxidoreductase | Chlorate + Donor-H2 <=> H2O + H+ + Chlorite + Acceptor | EC 1.97.1.1; MetaCyc 1.97.1.1-RXN; also called chlorate reductase; chlorate reductase C; not balanced as written (CPDFORMERROR); obsolete duplicate of rxn17369
rxn02992 | 1,2,3,5-Tetrahydroxybenzene:1,2,3-trihydroxybenzene hydroxytransferase | Pyrogallol <=> Phloroglucinol | EC 1.97.1.2; dG'0 0.0 +/- 0.0 kcal/mol (eQuilibrator); KEGG R04297; MetaCyc 1.97.1.2-RXN; Rhea 21000, 21001, 21002, 21003; also called 1,2,3,5-Tetrahydroxybenzene:1,2,3-trihydroxybenzene; 1,2,3,5-tetrahydroxybenzene hydroxyltransferase; 1,2,3,5-tetrahydroxybenzene-pyrogallol hydroxyltransferase (transhydroxylase); 1,2,3,5-tetrahydroxybenzene:1,2,3-trihydroxybenzene hydroxyltransferase
rxn06407 | donor:sulfur oxidoreductase | S + Donor <=> H2S + Oxidized donor | EC 1.97.1.3; KEGG R03533; also called Sulfur oxidoreductase; not balanced as written (CPDFORMERROR)
rxn17373 | sulfur reductase | S + Donor-H2 <=> H2S + Acceptor | EC 1.97.1.3; MetaCyc 1.97.1.3-RXN; also called (donor):sulfur oxidoreductase; not balanced as written (CPDFORMERROR)
rxn19879 | H2SOXIREDPYRO-RXN.c | H+ + H2S => S + H2 | EC 1.97.1.3; MetaCyc H2SOXIREDPYRO-RXN; Rhea 35591, 35592, 35593, 35594
rxn19880 | H2SOXIREDPYRO-RXN.e | H+ + H2S => S + H2 | EC 1.97.1.3; MetaCyc H2SOXIREDPYRO-RXN; Rhea 35591, 35592, 35593, 35594; obsolete duplicate of rxn19879
rxn24736 | sulfur reductase | Donor-H2 <=> H2S + Acceptor | EC 1.97.1.3; MetaCyc RXN-8269; also called (donor):sulfur oxidoreductase; not balanced as written (CPDFORMERROR)
rxn06768 | Formate acetyltransferase-glycine dihydroflavodoxin:S-adenosyl-L-methionine oxidoreductase (S-adenosyl-L-methionine cleaving) | S-Adenosyl-L-methionine + Dihydroflavodoxin + [Formate C-acetyltransferase]-glycine <=> L-Methionine + 5'-Deoxyadenosine + Flavodoxin semiquinone + [Formate C-acetyltransferase]-glycin-2-yl radical | EC 1.97.1.4; KEGG R04710; also called (S-adenosyl-L-methionine cleaving); Formate acetyltransferase-glycine; Protein-glycine,dihydroflavodoxin:S-adenosyl-L-methionine oxidoreductase (S-adenosyl-L-methionine cleaving); dihydroflavodoxin:S-adenosyl-L-methionine oxidoreductase; not balanced as written (CPDFORMERROR)
rxn27281 | [formate-C-acetyltransferase]-activating enzyme | S-Adenosyl-L-methionine + Formate-acetyltransferase-glycine + Reduced-flavodoxins <=> L-Methionine + H+ + 5'-Deoxyadenosine + Flavodoxins-Semiquinones + Formate-acetyltrans-glycine-radical | EC 1.97.1.4; MetaCyc TDCEACT-RXN; also called PFL activase; PFL-glycine:S-adenosyl-L-methionine H transferase (flavodoxin-oxidizing, S-adenosyl-L-methionine-cleaving); [formate C-acetyltransferase]-glycine dihydroflavodoxin:S-adenosyl-L-methionine oxidoreductase (S-adenosyl-L-methionine cleaving); formate acetyltransferase activating enzyme; not balanced as written (MI:C:17/H:21/N:4/O:9/P:1/R:-1|CI:-2)
rxn27492 | 1.97.1.4-A-RXN.c | S-Adenosyl-L-methionine + Reduced-flavodoxins + PYRUVFORMLY-INACTIVE-CPLX <=> L-Methionine + 5'-Deoxyadenosine + Oxidized-flavodoxins + PYRUVFORMLY-CPLX | EC 1.97.1.4; not balanced as written (CPDFORMERROR)
rxn29005 | TDCEACT1-RXN.c | S-Adenosyl-L-methionine + Reduced-flavodoxins + KETOBUTFORMLY-INACT-MONOMER <=> 5'-Deoxyadenosine + Oxidized-flavodoxins + KETOBUTFORMLY-MONOMER | EC 1.97.1.4; not balanced as written (CPDFORMERROR)
rxn03790 | R05499 | H+ + PCE <=> Cl- + TCE | EC 1.97.1.8; KEGG R05499; not balanced as written (CI:-2)
rxn03791 | R05500 | H+ + TCE <=> Cl- + trans-1,2-Dichloroethene | EC 1.97.1.8; KEGG R05500; not balanced as written (CI:-2)
rxn03792 | R05501 | H+ + TCE <=> Cl- + cis-1,2-Dichloroethene | EC 1.97.1.8; KEGG R05501; not balanced as written (CI:-2)
rxn06965 | acceptor:trichloroethene oxidoreductase (chlorinating) | Cl- + TCE + A <=> PCE + AH2 | EC 1.97.1.8; KEGG R05753; not balanced as written (MI:H:-1/N:-1/R:-1|CI:1)
rxn17374 | tetrachloroethene reductive dehalogenase | H+ + Cl- + TCE + Acceptor <=> PCE + Donor-H2 | EC 1.97.1.8; MetaCyc 1.97.1.8-RXN; also called acceptor:trichloroethene oxidoreductase (chlorinating); tetrachloroethene reductase; not balanced as written (CPDFORMERROR)
rxn17375 | tetrachloroethene reductive dehalogenase | H+ + Cl- + TCE + Acceptor <=> PCE + Donor-H2 | EC 1.97.1.8; MetaCyc 1.97.1.8-RXN; also called acceptor:trichloroethene oxidoreductase (chlorinating); tetrachloroethene reductase; not balanced as written (CPDFORMERROR); obsolete duplicate of rxn17374, rxn17376
rxn17376 | tetrachloroethene reductive dehalogenase | H+ + Cl- + TCE + Acceptor <=> PCE + Donor-H2 | EC 1.97.1.8; MetaCyc 1.97.1.8-RXN; also called acceptor:trichloroethene oxidoreductase (chlorinating); tetrachloroethene reductase; not balanced as written (CPDFORMERROR); obsolete duplicate of rxn17374, rxn17375
rxn07210 | selenite:reduced acceptor oxidoreductase | H2O + Selenite + A <=> Selenate + AH2 | EC 1.97.1.9; KEGG R07229; not balanced as written (MI:H:-2/N:-1/R:-1)
rxn26004 | selenite:reduced acceptor oxidoreductase | H2O + Selenite + Acceptor <=> Selenate + Donor-H2 | EC 1.97.1.9; MetaCyc RXN0-2101; also called selenate reductase; not balanced as written (CPDFORMERROR)
rxn06466 | L-Thyroxine iodohydrolase (reducing) | T4 + AH2 <=> H+ + I- + T3 + A | EC 1.97.1.10; KEGG R03734; not balanced as written (MI:H:2/N:1/R:1)
rxn20959 | 3,3',5'-triiodo-L-thyronine 5'-deiodinase | 3,3',5'-Triiodo-L-thyronine + Donor-H2 <=> H+ + I- + Acceptor + 2-amino-3-[4-(4-hydroxy-3-iodophenoxy)-3-iodophenyl]propanoic acid | EC 1.97.1.10; MetaCyc RXN-10604; not balanced as written (CPDFORMERROR)
rxn20960 | 3,3',5'-triiodo-L-thyronine 5'-deiodinase | 3,3',5'-Triiodo-L-thyronine + Donor-H2 <=> H+ + I- + Acceptor + 2-amino-3-[4-(4-hydroxy-3-iodophenoxy)-3-iodophenyl]propanoic acid | EC 1.97.1.10; MetaCyc RXN-10604; not balanced as written (CPDFORMERROR); obsolete duplicate of rxn20959, rxn20961
rxn20961 | 3,3',5'-triiodo-L-thyronine 5'-deiodinase | 3,3',5'-Triiodo-L-thyronine + Donor-H2 <=> H+ + I- + Acceptor + 2-amino-3-[4-(4-hydroxy-3-iodophenoxy)-3-iodophenyl]propanoic acid | EC 1.97.1.10; MetaCyc RXN-10604; not balanced as written (CPDFORMERROR); obsolete duplicate of rxn20959, rxn20960
rxn27329 | diiodothyronine 5'-deiodinase [ambiguous] | H+ + I- + T3 + Acceptor <=> Donor-H2 + 3,3',5,5'-tetraiodo-L-thyronine | EC 1.97.1.10; MetaCyc THYROXINE-DEIODINASE-RXN; also called L-thyroxine iodohydrolase (reducing); acceptor:3,5,3'-triiodo-L-thyronine oxidoreductase (iodinating); iodothyronine 5'-deiodinase; iodothyronine outer ring monodeiodinase; not balanced as written (CPDFORMERROR)
rxn27330 | diiodothyronine 5'-deiodinase [ambiguous] | H+ + I- + T3 + Acceptor <=> Donor-H2 + 3,3',5,5'-tetraiodo-L-thyronine | EC 1.97.1.10; MetaCyc THYROXINE-DEIODINASE-RXN; also called L-thyroxine iodohydrolase (reducing); acceptor:3,5,3'-triiodo-L-thyronine oxidoreductase (iodinating); iodothyronine 5'-deiodinase; iodothyronine outer ring monodeiodinase; not balanced as written (CPDFORMERROR); obsolete duplicate of rxn27329, rxn27331
rxn27331 | diiodothyronine 5'-deiodinase [ambiguous] | H+ + I- + T3 + Acceptor <=> Donor-H2 + 3,3',5,5'-tetraiodo-L-thyronine | EC 1.97.1.10; MetaCyc THYROXINE-DEIODINASE-RXN; also called L-thyroxine iodohydrolase (reducing); acceptor:3,5,3'-triiodo-L-thyronine oxidoreductase (iodinating); iodothyronine 5'-deiodinase; iodothyronine outer ring monodeiodinase; not balanced as written (CPDFORMERROR); obsolete duplicate of rxn27329, rxn27330
rxn15663 | acceptor:3,3',5'-triiodo-L-thyronine oxidoreductase (iodinating) | H+ + I- + A + 3,3',5'-Triiodo-L-thyronine <=> T4 + AH2 | EC 1.97.1.11; KEGG R07230; not balanced as written (MI:H:-2/N:-1/R:-1)
rxn17371 | acceptor:3,3',5'-triiodo-L-thyronine oxidoreductase (iodinating) | H+ + I- + 3,3',5'-Triiodo-L-thyronine + Acceptor <=> Donor-H2 + 3,3',5,5'-tetraiodo-L-thyronine | EC 1.97.1.11; MetaCyc 1.97.1.11-RXN; also called diiodothyronine 5'-deiodinase[ambiguous]; iodothyronine 5-deiodinase; iodothyronine inner ring monodeiodinase; thyroxine 5-deiodinase; not balanced as written (CPDFORMERROR)
rxn17372 | acceptor:3,3',5'-triiodo-L-thyronine oxidoreductase (iodinating) | H+ + I- + 3,3',5'-Triiodo-L-thyronine + Acceptor <=> Donor-H2 + 3,3',5,5'-tetraiodo-L-thyronine | EC 1.97.1.11; MetaCyc 1.97.1.11-RXN; also called diiodothyronine 5'-deiodinase[ambiguous]; iodothyronine 5-deiodinase; iodothyronine inner ring monodeiodinase; thyroxine 5-deiodinase; not balanced as written (CPDFORMERROR); obsolete duplicate of rxn17371
rxn22332 | 3,5-diiodothyronine 5-deiodinase | 3,5-diiodo-L-thyronine + Donor-H2 <=> H+ + I- + Acceptor + 3-monoiodo-L-thyronine | EC 1.97.1.11; MetaCyc RXN-12035; not balanced as written (CPDFORMERROR)
rxn22333 | 3,5-diiodothyronine 5-deiodinase | 3,5-diiodo-L-thyronine + Donor-H2 <=> H+ + I- + Acceptor + 3-monoiodo-L-thyronine | EC 1.97.1.11; MetaCyc RXN-12035; not balanced as written (CPDFORMERROR); obsolete duplicate of rxn22332
rxn16384 | plastocyanin:ferredoxin oxidoreductase (light-dependent) | Oxidizedferredoxin + hn + Reduced plastocyanin <=> Reducedferredoxin + Oxidized plastocyanin | EC 1.97.1.12; KEGG R09542; not balanced as written (CI:-1)
rxn26754 | plastocyanin:ferredoxin oxidoreductase (light-dependent) | hn + Oxidized-ferredoxins + Plastocyanin-Reduced <=> Oxidized-Plastocyanins + Reduced-ferredoxins | EC 1.97.1.12; MetaCyc RXN490-3650; also called photosystem I
rxn26755 | plastocyanin:ferredoxin oxidoreductase (light-dependent) | hn + Oxidized-ferredoxins + Plastocyanin-Reduced <=> Oxidized-Plastocyanins + Reduced-ferredoxins | EC 1.97.1.12; MetaCyc RXN490-3650; also called photosystem I; obsolete duplicate of rxn26754
rxn42904 | unnamed reaction | Oxidized-Plastocyanins [inside] + Reduced-ferredoxins [outside] <=> hn [inside] + Oxidized-ferredoxins [outside] + Plastocyanin-Reduced [inside] | EC 1.97.1.12; MetaCyc RXN-15479